Disease: Alzheimer's disease
Species: Mus musculus
Database: PhosphoSitePlus disease-associated sites

Proteins with increased modification (5):
- Apex1 (apurinic/apyrimidinic endonuclease 1): T232-p increased; PMID 20473298
- Mapt (microtubule-associated protein tau): S701-p increased; S506-p increased; PMID 10460255
- Marcks (myristoylated alanine rich protein kinase C substrate): S46-p increased; PMID 27557632
- Ppp2ca (protein phosphatase 2 (formerly 2A), catalytic subunit, alpha isoform): Y307-p increased; PMID 18208556
- Set (SET nuclear proto-oncogene): S9-p increased; PMID 29760653

Proteins with decreased modification (3):
- H3c1 (H3 clustered histone 1): S57-p decreased (done in 5XFAD (rapid amyloid deposition ) mice); T58-p decreased (done in 5XFAD (rapid amyloid deposition ) mice); PMID 26199864
- Gsk3a (glycogen synthase kinase 3 alpha): S21-p decreased; PMID 15033922
- Grin2b (glutamate receptor, ionotropic, NMDA2B (epsilon 2)): Y1472-p decreased (result of increased levels and activity of STEP phosphatase in aged Tg2576 mice); PMID 20427654
